BEND4 (Homo sapiens): relations recorded in Comparative Toxicogenomics Database
Gene-to-gene relations here were derived automatically, often by joining two papers through a shared chemical. They need not mean that one gene acts on the other.

BEND4 has its expression controlled by NOG [PMID 27188386].
BEND4 is affected by 17beta-hydroxy-5alpha-androstan-3-one [PMID 29581250]; CGP 52608 [PMID 28238834]; Copper [PMID 20971185]; acrylamide [PMID 32763439]; aflatoxin B1 [PMID 27153756]; all-trans-retinoic acid [PMID 21934132]; arsenite(3-) [PMID 23974009]; benzo[a]pyrene [PMID 27901495]; bis(2-ethylhexyl) phthalate [PMID 31163220]; butanal [PMID 26079696]; carbamazepine [PMID 25979313]; dorsomorphin [PMID 27188386]; entinostat [PMID 27188386]; fulvestrant [PMID 31601247]; mercury dibromide [PMID 26272509, 27188386]; p-chloromercuribenzoic acid [PMID 26272509, 27188386]; pentanal [PMID 26079696]; phenylmercury acetate [PMID 26272509, 27188386]; trichostatin A [PMID 24935251, 26272509, 27188386]; valproic acid [PMID 23179753, 24935251, 25979313, 26272509, 27188386].
BEND4 is in a complex with RORA.